EC 3.1.3.16: protein-serine/threonine phosphatase (BRENDA) (part 20 of 30)
Reaction: [a protein]-serine/threonine phosphate + H2O = [a protein]-serine/threonine + phosphate

Source tissue (continued):
- liver; Rattus norvegicus, Oryctolagus cuniculus [Hegardt 1986, Gergely 1986, Witters 1986, Thampy 1986, Shenolikar 1984, Tamura 1980a, Tamura 1980b, Titanji 1977, Oh 1997, Kloeker 2003]
- liver (Aalpha subunit is expressed at high levels, Abeta subunit is expressed at low levels); Homo sapiens [Zhou 2003]
- liver (PP-2C); Homo sapiens [Hallaway 2000]
- liver (fetal and adult); Homo sapiens [Zhao 2000]
- liver (fetal and adult liver); Rattus norvegicus [Yoo 2008]
- liver (high enzyme expression); Homo sapiens [Jin 2004]
- liver (high expression level); Homo sapiens [Jin 2004]
- liver (reduced acitvity in diabetic animals indicates a differential regulation); Rattus norvegicus [Begum 1991]
- LN-229 cell (Aalpha subunit is expressed at high levels); Homo sapiens [Zhou 2003]
- LN-319 cell (Aalpha subunit is expressed at high levels); Homo sapiens [Zhou 2003]
- LN-428 cell (Aalpha subunit is expressed at high levels); Homo sapiens [Zhou 2003]
- LNCaP cell (prostate cancer cell line); Homo sapiens [Inostroza 2005]
- LNZ-308 cell (Aalpha subunit is expressed at high levels); Homo sapiens [Zhou 2003]
- LoVo cell (Aalpha subunit is expressed at high levels); Homo sapiens [Zhou 2003]
- lung; Homo sapiens [Zhao 2000, Calvayrac 2018]
- lung (Aalpha subunit is expressed at high levels, Abeta subunit is expressed at low levels); Homo sapiens [Zhou 2003]
- lung (high enzyme expression); Homo sapiens [Jin 2004]
- lung (high expression level); Homo sapiens [Jin 2004]
- lung cancer cell; Homo sapiens [Calvayrac 2018]
- lymphocyte (PTP-1B); Homo sapiens [Hallaway 2000]
- lymphoma cell; Homo sapiens [Thaci 2010]
- macrophage; Homo sapiens [Pulido 2008]
- mammary gland (epithelium); Homo sapiens [Takahashi 2006]
- mast cell (umbilical cord derived mast cell); Homo sapiens [Pulido 2008]
- MC3T3-E1 cell; Mus musculus [Okamura 2013]
- MCF-7 cell; Homo sapiens [Zeke 2005, Miglietta 2006, Kitatani 2007]
- MCF-7 cell (Aalpha subunit is expressed at high levels); Homo sapiens [Zhou 2003]
- MCF-7 cell (PP5 overexpression correlates with both an increase in the rate of proliferation and protection from cell death induced by oxidative stress, UVC-irradiation, adriamycin, and vinblastine, PP5 overexpression has no apparent effect on the sensitivity of MCF-7 cells to taxol or rapamycin); Homo sapiens [Golden 2008a]
- MDA-MB-231 cell; Homo sapiens [Li 2018]
- MDA-MB-231 cell (Aalpha subunit is expressed at high levels); Homo sapiens [Zhou 2003]
- medullary collecting duct; Rattus norvegicus [LeMaire 2017]
- MEF cell (embryonic fibroblast cell line from GADD34-deficient mice and from wild-type mice); Mus musculus [Haneda 2004]
- melanocyte; Homo sapiens [Smit 2008]
- melanoma cell; Homo sapiens [Juhasz 2009]
- mesangial cell; Mus musculus [Kim 2008]
- mesenteric artery; Rattus norvegicus [Dimitropoulou 2007]
- mesentery; Rattus norvegicus [Dimitropoulou 2007]
- MOLT-4 cell (a T-cell lymphoblastic leukemia cell line); Homo sapiens [Huang 2008]
- motoneuron (phrenic motoneuron); Rattus norvegicus [Wilkerson 2008]
- mpkCCD cell (a vasopressin-responsive cell culture model of cortical collecting duct, proteomic analysis of cytoplasmic fractions from mpkCCD cells, overview); Mus musculus [LeMaire 2017]
- muscle; Homo sapiens, Caenorhabditis elegans, Mus musculus [Zhao 2000, Qadota 2008, Nicolaou 2009a]
- muscle (PP-2C); Homo sapiens [Hallaway 2000]
- muscle (skeletal); Oryctolagus cuniculus [Swiatek 2000]
- mycelium; Amylomyces rouxii, Pyricularia oryzae [Seigelchifer 1984, Du 2013]
- NCI-H1299 cell; Homo sapiens [Shouse 2008]
- NCI-H460 cell (Aalpha subunit is expressed at high levels); Homo sapiens [Zhou 2003]
- NCI-H460 cell (Aalpha subunit is expressed at high levels, Abeta subunit is expressed at different levels); Homo sapiens [Zhou 2003]
- NCI-H596 cell (Aalpha subunit is expressed at high levels); Homo sapiens [Zhou 2003]
- NCI-H661 cell (Aalpha subunit is expressed at high levels); Homo sapiens [Zhou 2003]
- nerve (calcineurin, i.e. phosphatase 2B); Mammalia [Ballou 1986]
- neuroblastoma cell (MKP-8 is highly expressed in neuroblastoma); Homo sapiens [Pulido 2008]
- neuroepithelioma cell (MKP-8 is highly expressed in neuroepithelioma); Homo sapiens [Pulido 2008]
- neuron; Caenorhabditis elegans, Homo sapiens, Mus musculus, Rattus norvegicus [Ramulu 2001, Cohen 2005, Harvey 2004, Gibbons 2005, Crossthwaite 2006, Shmueli 2006, Hayashi 2009]
- neuron (PP1 is a major neuronal Ser/Thr protein phosphatase); Homo sapiens [Hoffman 2017]
- neuron (PPA2 is an essential neuronal Ser/Thr protein phosphatase represents up to 1% of total cellular proteins); Homo sapiens [Hoffman 2017]
- neuron (calcineurin is a major neuronal Ser/Thr protein phosphatase); Homo sapiens [Hoffman 2017]
- neuron (untreated and nerve growth factor-deprived sympathetic neurons); Rattus norvegicus [Plummer 2005]
- NIH-3T3 cell; Mus musculus [Liu 2006, Kilili 2010]
- nurse cell; Drosophila melanogaster [Vereshchagina 2008]
- oocyte; Xenopus laevis, Caenorhabditis elegans [Stevens 2003, Cohen 2005]
- ovary; Homo sapiens, Drosophila melanogaster [Zhao 2000, Dai 2006, Vereshchagina 2008]
- ovary (Aalpha subunit is expressed at high levels, Abeta subunit is expressed at low levels); Homo sapiens [Zhou 2003]
- ovary (high enzyme expression); Homo sapiens [Jin 2004]
- oviduct; Gallus gallus [Kanayama 1985]
- pancreas; Homo sapiens [Dai 2006]
- pancreas (high enzyme expression); Homo sapiens [Jin 2004]
- pancreas (high expression level); Homo sapiens [Jin 2004]
- parotid acinar cell; Rattus norvegicus [Yokoyama 1996]
- parotid gland; Cavia porcellus [Mieskes 1986, Mieskes 1987]
- PC-12 cell; Rattus norvegicus [Van Kanegan 2009]
- PC-3 cell (prostate cancer cell line); Homo sapiens [Inostroza 2005]
- PC6-3 cell (neuronal cell line, derived from PC12 cell line); Rattus norvegicus [Van Kanegan 2005]
- peripheral blood; Homo sapiens [Zhao 2000]
- petal; Tulipa gesneriana [Azad 2006]
- photoreceptor (outer segment of rod photoreceptors); Bos taurus [Klumpp 1998]
- placenta; Homo sapiens [Zhao 2000]
- placenta (high enzyme expression); Homo sapiens [Jin 2004]
- placenta (high expression level); Homo sapiens [Jin 2004]
- polymorphonuclear cell; Homo sapiens [Pulido 2008]
- prostate; Homo sapiens [Zhao 2000]
- prostate gland (low enzyme expression level); Homo sapiens [Jin 2004]
- pulmonary artery endothelial cell; Homo sapiens [Kasa 2013]
- RAW-264.7 cell; Mus musculus [Taira 2013]
- renal cortex; Sus scrofa [Schlender 1985]
- reticulocyte; Oryctolagus cuniculus [Hardesty 1985, Kramer 1987, Mumby 1980, Wollny 1984]
- retina; Homo sapiens, Bos taurus, Mus musculus [Cohen 2004, Zuo 2010, Haeseleer 2013]
- retina (outer segment of rod photoreceptors); Bos taurus [Klumpp 1998]
- retina (phosphatase PP7); Homo sapiens [Huang 1998]
- retinal ganglion cell (from two-days-old rat pups); Rattus norvegicus [Hayashi 2009]
- retinoblastoma cell (MKP-8 is highly expressed in retinoblastoma); Homo sapiens [Pulido 2008]
- retinoblastoma cell (Y-79 cells, phosphatase PP7); Homo sapiens [Huang 1998]
- root; Oryza sativa, Arabidopsis thaliana [Yu 2005, Blakeslee 2008, Moes 2008]
- root (fibrous roots, initial tuberous roots, expanding tuberous roots, and harvest tuberous roots); Ipomoea batatas [Xu 2017]
- seed; Arabidopsis thaliana [Moes 2008]
- seedling; Pisum sativum, Arabidopsis thaliana [Miernyk 1987, Blakeslee 2008, Genoud 2008, Cheng 2009]
- shoot; Psophocarpus tetragonolobus [Ganguly 1999]
- SiHa cell (Aalpha subunit is expressed at high levels, Abeta subunit is expressed at different levels); Homo sapiens [Zhou 2003]
- SK-LU-1 cell (Aalpha subunit is expressed at high levels); Homo sapiens [Zhou 2003]
- SK-MES-1 cell (Aalpha subunit is expressed at high levels); Homo sapiens [Zhou 2003]
- skeletal muscle; Oryctolagus cuniculus, Canis lupus familiaris, Homo sapiens, Mus musculus [Lee 1985, Paris 1984, Klee 1985, Stewart 1988, Cohen 1988, DeGuzman 1988, Waelkens 1987a, Waelkens 1987b, Tung 1985, Shenolikar 1984, Li 1982, Gibbons 2005, Jin 2004, Kochinyan 2007, Toole 2007]
- skin; Homo sapiens [Zhao 2000, Smit 2008]
- skin cancer cell; Homo sapiens [Thaci 2010]
- small intestine; Homo sapiens [Zhao 2000]
- small intestine (high enzyme expression); Homo sapiens [Jin 2004]
- smooth muscle; Meleagris gallopavo, Gallus gallus, Xenopus laevis [Ballou 1986, Terrak 2004, Terry 2006]
- smooth muscle (isozyme PP1delta); Mus musculus, Homo sapiens [Gallego 2005]
- smooth muscle cell; Homo sapiens [Eto 2009]
- spermatozoon; Caenorhabditis elegans, Homo sapiens [Cohen 2005, Gregorio 2014]
- spinal cord; Rattus norvegicus [Zhang 2005a]
- spinal cord (ventral cervical spinal cord); Rattus norvegicus [Wilkerson 2008]
- spleen; Homo sapiens, Mus musculus [Zhao 2000, Kray 2005, Jin 2004]
- stem; Oryza sativa, Ipomoea batatas [Yu 2005, Xu 2017]
- stomach; Homo sapiens [Zhao 2000]
- striated muscle; Xenopus laevis [Terry 2006]
- striatum; Homo sapiens [Gregorio 2014]
- substantia nigra; Rattus norvegicus [Bahl 2001]
- SW-1116 cell (Aalpha subunit is expressed at high levels); Homo sapiens [Zhou 2003]
- SW-403 cell (Aalpha subunit is expressed at high levels); Homo sapiens [Zhou 2003]
- SW-48 cell; Homo sapiens [Bos 2006]
- SW-480 cell; Homo sapiens [Bos 2006]
- SW-480 cell (Aalpha subunit is expressed at high levels); Homo sapiens [Zhou 2003]
- T-47D cell (Aalpha subunit is expressed at high levels); Homo sapiens [Zhou 2003]
- T-98G cell (Aalpha subunit is expressed at high levels); Homo sapiens [Zhou 2003]
- T-cell; Homo sapiens [Janssens 2001]
- T-cell (PP-2B); Homo sapiens [Hallaway 2000]
- T-lymphocyte; Homo sapiens [Erdmann 2010, Tumlin 2009]
- testis; Homo sapiens, Rattus norvegicus, Bos taurus, Mus musculus [Zhao 2000, Kloeker 2003, Hrabchak 2007, Gregorio 2014]
- testis (Aalpha subunit is expressed at high levels, Abeta subunit is expressed at low levels); Homo sapiens [Zhou 2003]
- testis (exclusive expression of isozyme PPP3R2); Homo sapiens [Liu 2005]
- testis (low expression level); Homo sapiens [Jin 2004]
- Th1-cell; Homo sapiens [Pulido 2008]
- Th2-cell; Homo sapiens [Pulido 2008]
- thalamus; Rattus norvegicus [Bahl 2001]
- THC-252 cell; Rattus norvegicus [Yoo 2008]
- THC-H5D cell; Rattus norvegicus [Yoo 2008]
- thymus; Homo sapiens [Dai 2006]
- thymus (low enzyme expression level); Homo sapiens [Jin 2004]
- thyroid gland; Homo sapiens [Zhao 2000]
- trypanosomoid form (in insect); Trypanosoma brucei [Chaudhuri 2001, Chinkers 2004]
- U-138MG cell (Aalpha subunit is expressed at high levels); Homo sapiens [Zhou 2003]
- U-251 cell; Homo sapiens [Zhi 2015]
- U-251 MG cell (Aalpha subunit is expressed at high levels); Homo sapiens [Zhou 2003]
- U-373 cell; Homo sapiens [Zhi 2015]
- U-373MG cell (Aalpha subunit is expressed at high levels); Homo sapiens [Zhou 2003]
- U-87MG cell (Aalpha subunit is expressed at high levels); Homo sapiens [Zhou 2003]
- U2-OS cell; Homo sapiens [Eichhorn 2007]
- uterus; Homo sapiens [Zhao 2000]
- vas deferens (highest expression); Toxocara canis [Ma 2014]
- vascular smooth muscle cell; Rattus norvegicus [Deng 2009b]
- WB-311 cell; Rattus norvegicus [Yoo 2008]
- WI-38 cell; Homo sapiens [Haneda 2004]
- WiDr cell (Aalpha subunit is expressed at high levels); Homo sapiens [Zhou 2003]
- WM-35 cell (established from a primary cutaneous melanoma of radial growth phase); Homo sapiens [Juhasz 2009]
- WRL-68 cell; Homo sapiens [Liu 2006]

References:
[Miernyk 1987] Miernyk, J.A.; Randall, D.D. Some properties of pea mitochondrial phospho-pyruvate dehydrogenase-phosphatase (1987), Plant Physiol., 83, 311-315.
[Ballou 1986] Ballou, L.M.; Fischer, E.H. Phosphoprotein phosphatases (1986), The Enzymes, 3rd Ed. (Boyer, P. D. , ed.), 17, 311-361.
[Lee 1985] Lee, E.Y.C.; Bai, G.; Deguzman, A.; Ganapathi, M.K.; Nemani, R.; Zheng, S.Y. Purification and properties of rabbit skeletal muscle protein phosphatases (1985), Adv. Protein Phosphatases, 1, 123-133.
[Paris 1984] Paris, H.; Ganapathi, M.K.; Silberman, S.R.; Aylward, J.H.; Lee, E.Y.C. Isolation and characterization of a high molecular weight protein phosphatase from rabbit skeletal muscle (1984), J. Biol. Chem., 259, 7510-7518.
[Klee 1985] Klee, C.B.; Krinks, M.H.; Manalan, A.S.; Draetta, G.F.; Newton, D.L. Control of calcineurin protein phosphatase activity (1985), Adv. Protein Phosphatases, 1, 135-146.
[Hardesty 1985] Hardesty, B.; Kramer, G.; Kudlicki, W.; Chen, S.C.; Rose, D.; Zardeneta, G.; Fullilove, S. Heme-controlled eIF-2alpha kinase and protein phosphatase in reticulocytes: interaction with components of the membrane skeleton (1985), Adv. Protein Phosphatases, 1, 235-257.
[Schlender 1985] Schlender, K.K.; Wilson, S.E.; Thysseril, T.J.; Mellgren, R.L. Characterization of polycation-stimulated phosphoprotein phosphatase (1985), Adv. Protein Phosphatases, 1, 311-326.
[Hegardt 1986] Hegardt, F.G. Regulation of rat liver HMG-CoA reductase by reductase kinase and the cytosolic and microsomal protein phosphatases (1986), Adv. Protein Phosphatases, 3, 1-30.
[Gergely 1986] Gergely, P.; Erdody, F.; Bot, Y. Purification and regulation of protein phosphatases in latent and active forms (1986), Adv. Protein Phosphatases, 3, 49-72.
[Witters 1986] Witters, L.A. Protein kinases and phosphatases active on acetyl-CoA carboxylase (1986), Adv. Protein Phosphatases, 3, 201-224.
[Thampy 1986] Thampy, K.G.; Wakil, S.J. The role of protein phosphorylation in the regulation of acetyl-CoA carboxylase (1986), Adv. Protein Phosphatases, 3, 257-270.
[Mieskes 1986] Mieskes, G.; Thiel, G.; S๖ling, H.D. Protein phosphatases of the guinea pig parotid gland (1986), Adv. Protein Phosphatases, 3, 383-404.
[Kramer 1987] Kramer, G.; Chen, S.C.; Wollny, E.; Hardesty, B. Characterization of a high molecular weight phosphatase from rabbit reticulocytes (1987), Adv. Protein Phosphatases, 4, 269-292.
[Stewart 1988] Stewart, A.A.; Cohen, P. Protein phosphatase-2B from rabbit skeletal muscle: a Ca2+-dependent, calmodulin-stimulated enzyme (1988), Methods Enzymol., 159, 409-416.
[Cohen 1988] Cohen, P.; Alemany, S.; Hemmings, B.A.; Resink, T.J.; Stralfors, P.; Tung, H.Y.L. Protein phosphatase-1 and protein phosphatase-2A from rabbit skeletal muscle (1988), Methods Enzymol., 159, 390-408.
[DeGuzman 1988] DeGuzman, A.; Lee, E.Y.C. Preparation of low-molecular-weight forms of rabbit muscle protein phosphatase (1988), Methods Enzymol., 159, 356-368.
[Waelkens 1987a] Waelkens, E.; Goris, P.A.; Merlevede, W. The polycation-stimulated protein phosphatases: regulation and specificity (1987), Adv. Enzyme Regul., 26, 241-270.
[Waelkens 1987b] Waelkens, E.; Goris, J.; Merlevede, W Purification and properties of polycation-stimulated phosphorylase phosphatases from rabbit skeletal muscle (1987), J. Biol. Chem., 262, 1049-1059.
[Mieskes 1987] Mieskes, G.; S๖ling, H.D. Protein phosphatases of the guinea-pig parotid gland (1987), Eur. J. Biochem., 167, 377-382.
[Tung 1985] Tung, H.Y.L.; Alemany, S.; Cohen, P. The protein phosphatases involved in cellular regulation. 2. Purification, subunit structure and properties of protein phosphatases-2A0, 2A1, and 2A2 from rabbit skeletal muscle (1985), Eur. J. Biochem., 148, 253-263.
[Kanayama 1985] Kanayama, K.; Wada, K.; Negami, A.; Yamamura, H.; Tanabe, T. Purification of protein phosphatase from hen oviduct (1985), FEBS Lett., 184, 78-81.
[Shenolikar 1984] Shenolikar, S.; Ingebritsen, T.S. Protein (serine and threonine) phosphate phosphatases (1984), Methods Enzymol., 107, 102-129.
[Seigelchifer 1984] Seigelchifer, M.A.; Passeron, S. The separation and properties of two phosphoprotein phosphatases from the dimorphic fungus Mucor rouxii (1984), Arch. Biochem. Biophys., 229, 403-413.
[Tamura 1980a] Tamura, S.; Tsuiki, S. Purification and subunit structure of rat-liver phosphoprotein phosphatase, whose molecular weight is 260000 by gel filtration (phosphatase IB) (1980), Eur. J. Biochem., 111, 217-224.
[Tamura 1980b] Tamura, S.; Kikuchi, H.; Kikuchi, K.; Hiraga, A.; Tsuiki, S. Purification and subunit structure of a high-molecular-weight phosphoprotein phosphatase (phosphatase II) from rat liver (1980), Eur. J. Biochem., 104, 347-355.
[Mumby 1980] Mumby, M.; Traugh, J.A. Multiple forms of phosphoprotein phosphatase from rabbit reticulocytes (1980), Biochim. Biophys. Acta, 611, 342-350.
[Titanji 1977] Titanji, V.P.K. Purification and properties of a phosphoprotein phosphatase from rat liver (1977), Biochim. Biophys. Acta, 481, 140-151.
[Begum 1991] Begum, N.; Sussman, E.; Draznin, B. Differential effects of diabetes on adipocyte and liver phosphotyrosine and phosphosereine phosphatase activities (1991), Diabetes, 40, 1620-1629.
[Wollny 1984] Wollny, E.; Watkins, K.; Kramer, G.; Hardesty, B. Purification to homogeneity and partial characterization of a 56,000-dalton protein phosphatase from rabbit reticulocytes (1984), J. Biol. Chem., 259, 2484-2492.
[Li 1982] Li, H.C. Phosphoprotein phosphatases (1982), Curr. Top. Cell. Regul., 21, 129-174.
[Yokoyama 1996] Yokoyama, N.; Kobayashi, T.; Tamura, S.; Sugiya, H. Purification and characterization of protein phosphatase 2C in rat parotid acinar cells: two forms of Mg2+-avtivated histone phosphatase and phosphorylation by cAMP-dependent protein kinase (1996), Arch. Biochem. Biophys., 331, 1-8.
[Oh 1997] Oh, J.S.; Hwang, I.S.; Choi, M.U. Purification and characterization of protein phosphatase 2C from rat liver (1997), J. Biochem. Mol. Biol., 30, 222-228.
[Klumpp 1998] Klumpp, S.; Selke, D.; Fischer, D.; Baumann, A.; Muller, F.; Thanos, S. Protein phosphatase type-2C isozymes present in vertebrate retinae: purification, characterization, and localization in photoreceptors (1998), J. Neurosci. Res., 51, 328-338.
[Huang 1998] Huang, X.; Honkanen, R.E. Molecular cloning, expression, and characterization of a novel human serine/threonine protein phosphatase PP7, that is homologous to Drosophila retinal degeneration C gene product (rdgC) (1998), J. Biol. Chem., 273, 1462-1468.
[Ganguly 1999] Ganguly, S.; Singh, M. Purification and characterization of a protein phosphatase from winged bean (1999), Phytochemistry, 52, 239-246.
[Zhao 2000] Zhao, R.; Qi, Y.; Zhao, Z.J. FYVE-DSP1, a dual-specificity protein phosphatase containing an FYVE domain (2000), Biochem. Biophys. Res. Commun., 270, 222-229.
[Janssens 2001] Janssens, V.; Goris, J. Protein phosphatase 2A: a highly regulated family of serine/threonine phosphatases implicated in cell growth and signaling (2001), Biochem. J., 353, 417-439.
[Zhou 2003] Zhou, J.; Pham, H.T.; Ruediger, R.; Walter, G. Characterization of the Aalpha and Abeta subunit isoforms of protein phosphatase 2A: differences in expression, subunit interaction, and evolution (2003), Biochem. J., 369, 387-398.
[Bahl 2001] Bahl, R.; Bradley, K.C.; Thompson, K.J.; Swain, R.A.; Rossie, S.; Meisel, R.L. Localization of protein Ser/Thr phosphatase 5 in rat brain (2001), Brain Res. Mol. Brain Res., 90, 101-109.
[Swiatek 2000] Swiatek, W.; Sugajska, E.; Lankiewicz, L.; Hemmings, B.A.; Zolnierowicz, S. Biochemical characterization of recombinant subunits of type 2A protein phosphatase overexpressed in Pichia pastoris (2000), Eur. J. Biochem., 267, 5209-5216.
[Stevens 2003] Stevens, I.; Janssens, V.; Martens, E.; Dilworth, S.; Goris, J.; Van Hoof, C. Identification and characterization of B"-subunits of protein phosphatase 2 A in Xenopus laevis oocytes and adult tissues (2003), Eur. J. Biochem., 270, 376-387.
[Chaudhuri 2001] Chaudhuri, M. Cloning and characterization of a novel serine/threonine protein phosphatase type 5 from Trypanosoma brucei (2001), Gene, 266, 1-13.
[Ramulu 2001] Ramulu, P.; Nathans, J. Cellular and subcellular localization, N-terminal acylation, and calcium binding of Caenorhabditis elegans protein phosphatase with EF-hands (2001), J. Biol. Chem., 276, 25127-25135.
[Hallaway 2000] Hallaway, B.J.; O'Kane, D.J. Chemiluminescence assay of serum alkaline phosphatase and phosphoprotein phosphatases (2000), Methods Enzymol., 305, 391-401.
[Kloeker 2003] Kloeker, S.; Reed, R.; McConnell, J.L.; Chang, D.; Tran, K.; Westphal, R.S.; Law, B.K.; Colbran, R.J.; Kamoun, M.; Campbell, K.S.; Wadzinski, B.E. Parallel purification of three catalytic subunits of the protein serine/threonine phosphatase 2A family (PP2A(C), PP4(C), and PP6(C)) and analysis of the interaction of PP2A(C) with alpha4 protein (2003), Protein Expr. Purif., 31, 19-33.
[Cohen 2004] Cohen, P.T.W Overview of protein serine/threonine phosphatases (2004), Topics in Current Genetics (Arino, J. , Alexander, D. R. Eds. ) Springer, 5, 1-20.
[Chinkers 2004] Chinkers, M. PP5: the TPR phosphatase (2004), Topics in Current Genetics (Arino, J. , Alexander, D. R. Eds. ) Springer, 5, 107-130.
[Zeke 2005] Zeke, T.; Morrice, N.; Vazquez-Martin, C.; Cohen, P.T. Human protein phosphatase 5 dissociates from heat-shock proteins and is proteolytically activated in response to arachidonic acid and the microtubule-depolymerizing drug nocodazole (2005), Biochem. J., 385, 45-56.
[Plummer 2005] Plummer, G.; Perreault, K.R.; Holmes, C.F.; Posse De Chaves, E.I. Activation of serine/threonine protein phosphatase-1 is required for ceramide-induced survival of sympathetic neurons (2005), Biochem. J., 385, 685-693.
[Inostroza 2005] Inostroza, J.; Saenz, L.; Calaf, G.; Cabello, G.; Parra, E. Role of the phosphatase PP4 in the activation of JNK-1 in prostate carcinoma cell lines PC-3 and LNCaP resulting in increased AP-1 and EGR-1 activity (2005), Biol. Res., 38, 163-178.
[Zhang 2005a] Zhang, X.; Wu, J.; Lei, Y.; Fang, L.; Willis, W.D. Protein phosphatase modulates the phosphorylation of spinal cord NMDA receptors in rats following intradermal injection of capsaicin (2005), Brain Res. Mol. Brain Res., 138, 264-272.
[Gallego 2005] Gallego, M.; Virshup, D.M. Protein serine/threonine phosphatases: life, death, and sleeping (2005), Curr. Opin. Cell Biol., 17, 197-202.
[Haneda 2004] Haneda, M.; Kojima, E.; Nishikimi, A.; Hasegawa, T.; Nakashima, I.; Isobe, K. Protein phosphatase 1, but not protein phosphatase 2A, dephosphorylates DNA-damaging stress-induced phospho-serine 15 of p53 (2004), FEBS Lett., 567, 171-174.
[Cohen 2005] Cohen, P.T.; Philp, A.; Vazquez-Martin, C. Protein phosphatase 4 - from obscurity to vital functions (2005), FEBS Lett., 579, 3278-3286.
[Harvey 2004] Harvey, B.P.; Banga, S.S.; Ozer, H.L. Regulation of the multifunctional Ca2+/calmodulin-dependent protein kinase II by the PP2C phosphatase PPM1F in fibroblasts (2004), J. Biol. Chem., 279, 24889-24898.
[Gibbons 2005] Gibbons, J.A.; Weiser, D.C.; Shenolikar, S. Importance of a surface hydrophobic pocket on protein phosphatase-1 catalytic subunit in recognizing cellular regulators (2005), J. Biol. Chem., 280, 15903-15911.
[Kray 2005] Kray, A.E.; Carter, R.S.; Pennington, K.N.; Gomez, R.J.; Sanders, L.E.; Llanes, J.M.; Khan, W.N.; Ballard, D.W.; Wadzinski, B.E. Positive regulation of IkappaB kinase signaling by protein serine/threonine phosphatase 2A (2005), J. Biol. Chem., 280, 35974-35982.
[Van Kanegan 2005] Van Kanegan, M.J.; Adams, D.G.; Wadzinski, B.E.; Strack, S. Distinct protein phosphatase 2A heterotrimers modulate growth factor signaling to extracellular signal-regulated kinases and Akt (2005), J. Biol. Chem., 280, 36029-36036.
[Takahashi 2006] Takahashi, K.; Nakajima, E.; Suzuki, K. Involvement of protein phosphatase 2A in the maintenance of E-cadherin-mediated cell-cell adhesion through recruitment of IQGAP1 (2006), J. Cell. Physiol., 206, 814-820.
[Jin 2004] Jin, F.; Ji, C.; Liu, L.; Dai, J.; Gu, S.; Sun, X.; Xie, Y.; Mao, Y. Molecular cloning and characterization of a novel human protein phosphatase 2C cDNA (PP2C epsilon) (2004), Mol. Biol. Rep., 31, 197-202.
[Liu 2005] Liu, L.; Zhang, J.; Yuan, J.; Dang, Y.; Yang, C.; Chen, X.; Xu, J.; Yu, L. Characterization of a human regulatory subunit of protein phosphatase 3 gene (PPP3RL) expressed specifically in testis (2005), Mol. Biol. Rep., 32, 41-45.
[Crossthwaite 2006] Crossthwaite, A.J.; Ciruela, A.; Rayner, T.F.; Cooper, D.M. A direct interaction between the N terminus of adenylyl cyclase AC8 and the catalytic subunit of protein phosphatase 2A (2006), Mol. Pharmacol., 69, 608-617.
[Terrak 2004] Terrak, M.; Kerff, F.; Langsetmo, K.; Tao, T.; Dominguez, R. Structural basis of protein phosphatase 1 regulation (2004), Nature, 429, 780-784.
[Yu 2005] Yu, R.M.K.; Wong, M.M.; Jack, R.W.; Kong, R.Y. Structure, evolution and expression of a second subfamily of protein phosphatase 2A catalytic subunit genes in the rice plant (Oryza sativa L.) (2005), Planta, 222, 757-768.
[Hrabchak 2007] Hrabchak, C.; Henderson, H.; Varmuza, S. A testis specific isoform of endophilin B1, endophilin B1t, interacts specifically with protein phosphatase-1c gamma2 in mouse testis and is abnormally expressed in PP1c gamma null mice (2007), Biochemistry, 46, 4635-4644.
[Kochinyan 2007] Kochinyan, S.; Sun, L.; Ghosh, I.; Barshevsky, T.; Xu, J.; Xu, M.Q. Use of intein-mediated phosphoprotein arrays to study substrate specificity of protein phosphatases (2007), Biotechniques, 42, 63-69.
[Miglietta 2006] Miglietta, A.; Bozzo, F.; Gabriel, L.; Bocca, C.; Canuto, R.A. Extracellular signal-regulated kinase 1/2 and protein phosphatase 2A are involved in the antiproliferative activity of conjugated linoleic acid in MCF-7 cells (2006), Br. J. Nutr., 96, 22-27.
[Bos 2006] Bos, C.L.; Diks, S.H.; Hardwick, J.C.; Walburg, K.V.; Peppelenbosch, M.P.; Richel, D.J. Protein phosphatase 2A is required for mesalazine-dependent inhibition of Wnt/beta-catenin pathway activity (2006), Carcinogenesis, 27, 2371-2382.
[Terry 2006] Terry, M.; Walker, D.D.; Ferrari, M.B. Protein phosphatase activity is necessary for myofibrillogenesis (2006), Cell Biochem. Biophys., 45, 265-278.
[Toole 2007] Toole, B.J.; Cohen, P.T. The skeletal muscle-specific glycogen-targeted protein phosphatase 1 plays a major role in the regulation of glycogen metabolism by adrenaline in vivo (2007), Cell. Signal., 19, 1044-1055.
[Dai 2006] Dai, J.; Zhang, J.; Sun, Y.; Wu, Q.; Sun, L.; Ji, C.; Gu, S.; Feng, C.; Xie, Y.; Mao, Y. Characterization of a novel human protein phosphatase 2C family member, PP2Ckappa (2006), Int. J. Mol. Med., 17, 1117-1123.
[Azad 2006] Azad, M.A.; Sawa, Y.; Ishikawa, T.; Shibata, H. Purification and characterization of protein phosphatase 2A from petals of the tulip Tulipa gesnerina (2006), J. Biochem. Mol. Biol., 39, 671-676.
[Kitatani 2007] Kitatani, K.; Idkowiak-Baldys, J.; Hannun, Y.A. Mechanism of inhibition of sequestration of protein kinase C alpha/betaII by ceramide. Roles of ceramide-activated protein phosphatases and phosphorylation/dephosphorylation of protein kinase C alpha/betaII on threonine 638/641 (2007), J. Biol. Chem., 282, 20647-20656.
[Liu 2006] Liu, C.W.; Wang, R.H.; Berndt, N. Protein phosphatase 1alpha activity prevents oncogenic transformation (2006), Mol. Carcinog., 45, 648-656.
[Shouse 2008] Shouse, G.P.; Cai, X.; Liu, X. Serine 15 phosphorylation of p53 directs its interaction with B56gamma and the tumor suppressor activity of B56gamma-specific protein phosphatase 2A (2008), Mol. Cell. Biol., 28, 448-456.
[Shmueli 2006] Shmueli, A.; Gdalyahu, A.; Sapoznik, S.; Sapir, T.; Tsukada, M.; Reiner, O. Site-specific dephosphorylation of doublecortin (DCX) by protein phosphatase 1 (PP1) (2006), Mol. Cell. Neurosci., 32, 15-26.
[Blakeslee 2008] Blakeslee, J.J.; Zhou, H.W.; Heath, J.T.; Skottke, K.R.; Barrios, J.A.; Liu, S.Y.; Delong, A. Specificity of RCN1-mediated protein phosphatase 2A regulation in meristem organization and stress response in roots (2008), Plant Physiol., 146, 539-553.
[Eichhorn 2007] Eichhorn, P.J.; Creyghton, M.P.; Wilhelmsen, K.; van Dam, H.; Bernards, R. A RNA interference screen identifies the protein phosphatase 2A subunit PR55gamma as a stress-sensitive inhibitor of c-SRC (2007), PLoS Genet., 3, e218.
[Dimitropoulou 2007] Dimitropoulou, C.; West, L.; Field, M.B.; White, R.E.; Reddy, L.M.; Falck, J.R.; Imig, J.D. Protein phosphatase 2A and Ca2+-activated K+ channels contribute to 11,12-epoxyeicosatrienoic acid analog mediated mesenteric arterial relaxation (2007), Prostaglandins Other Lipid Mediat., 83, 50-61.
[Golden 2008a] Golden, T.; Aragon, I.V.; Rutland, B.; Tucker, J.A.; Shevde, L.A.; Samant, R.S.; Zhou, G.; Amable, L.; Skarra, D.; Honkanen, R.E. Elevated levels of Ser/Thr protein phosphatase 5 (PP5) in human breast cancer (2008), Biochim. Biophys. Acta, 1782, 259-270.
[Pulido 2008] Pulido, R.; Hooft van Huijsduijnen, R. Protein tyrosine phosphatases: dual-specificity phosphatases in health and disease (2008), FEBS J., 275, 848-866.
[Kim 2008] Kim, S.I.; Kwak, J.H.; Wang, L.; Choi, M.E. Protein phosphatase 2A is a negative regulator of transforming growth factor-beta1-induced TAK1 activation in mesangial cells (2008), J. Biol. Chem., 283, 10753-10763.
[Vereshchagina 2008] Vereshchagina, N.; Ramel, M.C.; Bitoun, E.; Wilson, C. The protein phosphatase PP2A-B subunit Widerborst is a negative regulator of cytoplasmic activated Akt and lipid metabolism in Drosophila (2008), J. Cell Sci., 121, 3383-3392.
[Yoo 2008] Yoo, S.J.; Jimenez, R.H.; Sanders, J.A.; Boylan, J.M.; Brautigan, D.L.; Gruppuso, P.A. The alpha4-containing form of protein phosphatase 2A in liver and hepatic cells (2008), J. Cell. Biochem., 105, 290-300.
[Wilkerson 2008] Wilkerson, J.E.; Satriotomo, I.; Baker-Herman, T.L.; Watters, J.J.; Mitchell, G.S. Okadaic acid-sensitive protein phosphatases constrain phrenic long-term facilitation after sustained hypoxia (2008), J. Neurosci., 28, 2949-2958.
[Qadota 2008] Qadota, H.; McGaha, L.A.; Mercer, K.B.; Stark, T.J.; Ferrara, T.M.; Benian, G.M. A novel protein phosphatase is a binding partner for the protein kinase domains of UNC-89 (obscurin) in Caenorhabditis elegans (2008), Mol. Biol. Cell, 19, 2424-2432.
[Van Kanegan 2009] Van Kanegan, M.J.; Strack, S. The protein phosphatase 2A regulatory subunits B'beta and B'delta mediate sustained TrkA neurotrophin receptor autophosphorylation and neuronal differentiation (2009), Mol. Cell. Biol., 29, 662-674.
[Moes 2008] Moes, D.; Himmelbach, A.; Korte, A.; Haberer, G.; Grill, E. Nuclear localization of the mutant protein phosphatase abi1 is required for insensitivity towards ABA responses in Arabidopsis (2008), Plant J., 54, 806-819.
[Genoud 2008] Genoud, T.; Santa Cruz, M.T.; Kulisic, T.; Sparla, F.; Fankhauser, C.; Metraux, J.P. The protein phosphatase 7 regulates phytochrome signaling in Arabidopsis (2008), PLoS ONE, 3, e2699.
[Huang 2008] Huang, H.S.; Lee, E.Y. Protein phosphatase-1 inhibitor-3 is an in vivo target of caspase-3 and participates in the apoptotic response (2008), J. Biol. Chem., 283, 18135-18146.
[Cheng 2009] Cheng, W.H.; Chiang, M.H.; Hwang, S.G.; Lin, P.C. Antagonism between abscisic acid and ethylene in Arabidopsis acts in parallel with the reciprocal regulation of their metabolism and signaling pathways (2009), Plant Mol. Biol., 71, 61-80.
[Nicolaou 2009a] Nicolaou, P.; Rodriguez, P.; Ren, X.; Zhou, X.; Qian, J.; Sadayappan, S.; Mitton, B.; Pathak, A.; Robbins, J.; Hajjar, R.J.; Jones, K.; Kranias, E.G. Inducible expression of active protein phosphatase-1 inhibitor-1 enhances basal cardiac function and protects against ischemia/reperfusion injury (2009), Circ. Res., 104, 1012-1020.
[Thaci 2010] Thaci, D.; Salgo, R. Malignancy concerns of topical calcineurin inhibitors for atopic dermatitis: facts and controversies (2010), Clin. Dermatol., 28, 52-56.
[Deng 2009b] Deng, J.; Lv, X.T.; Wu, Q.; Huang, X.N. Ginsenoside Rg(1) inhibits rat left ventricular hypertrophy induced by abdominal aorta coarctation: involvement of calcineurin and mitogen-activated protein kinase signalings (2009), Eur. J. Pharmacol., 608, 42-47.
[Juhasz 2009] Juhasz, T.; Matta, C.; Veress, G.; Nagy, G.; Szijgyarto, Z.; Molnar, Z.; Fodor, J.; Zakany, R.; Gergely, P. Inhibition of calcineurin by cyclosporine A exerts multiple effects on human melanoma cell lines HT168 and WM35 (2009), Int. J. Oncol., 34, 995-1003.
[Hayashi 2009] Hayashi, H.; Campenot, R.B.; Vance, D.E.; Vance, J.E. Protection of neurons from apoptosis by apolipoprotein E-containing lipoproteins does not require lipoprotein uptake and involves activation of phospholipase Cgamma1 and inhibition of calcineurin (2009), J. Biol. Chem., 284, 29605-29613.
[Eto 2009] Eto, M. Regulation of cellular protein phosphatase-1 (PP1) by phosphorylation of the CPI-17 family, C-kinase-activated PP1 inhibitors (2009), J. Biol. Chem., 284, 35273-35277.
[Kilili 2010] Kilili, G.K.; Kyriakis, J.M. Mammalian Ste20-like kinase (Mst2) indirectly supports Raf-1/ERK pathway activity via maintenance of protein phosphatase-2A catalytic subunit levels and consequent suppression of inhibitory Raf-1 phosphorylation (2010), J. Biol. Chem., 285, 15076-15087.
[Erdmann 2010] Erdmann, F.; Weiwad, M.; Kilka, S.; Karanik, M.; Paetzel, M.; Baumgrass, R.; Liebscher, J.; Fischer, G. The novel calcineurin inhibitor CN585 has potent immunosuppressive properties in stimulated human T cells (2010), J. Biol. Chem., 285, 1888-1898.
[Smit 2008] Smit, N.P.; Van Rossum, H.H.; Romijn, F.P.; Sellar, K.J.; Breetveld, M.; Gibbs, S.; Van Pelt, J. Calcineurin activity and inhibition in skin and (epi)dermal cell cultures (2008), J. Invest. Dermatol., 128, 1686-1690.
[Tumlin 2009] Tumlin, J.A.; Roberts, B.R.; Kokko, K.E.; El Minshawy, O.; Gooch, J.L. T-cell receptor-stimulated calcineurin activity is inhibited in isolated T cells from transplant patients (2009), J. Pharmacol. Exp. Ther., 330, 602-607.
[Zuo 2010] Zuo, Y.; Selvakumar, P.; Sharma, R.K. Molecular cloning and biochemical characterization of bovine retina calcineurin (2010), Mol. Cell. Biochem., 333, 73-82.
[Du 2013] Du, Y.; Shi, Y.; Yang, J.; Chen, X.; Xue, M.; Zhou, W.; Peng, Y.L. A serine/threonine-protein phosphatase PP2A catalytic subunit is essential for asexual development and plant infection in Magnaporthe oryzae (2013), Curr. Genet., 59, 33-41.
[Ma 2014] Ma, G.X.; Zhou, R.Q.; Hu, S.J.; Huang, H.C.; Zhu, T.; Xia, Q.Y. Molecular characterization and functional analysis of serine/threonine protein phosphatase of Toxocara canis (2014), Exp. Parasitol., 141, 55-61.
[Haeseleer 2013] Haeseleer, F.; Sokal, I.; Gregory, F.D.; Lee, A. Protein phosphatase 2A dephosphorylates CaBP4 and regulates CaBP4 function (2013), Invest. Ophthalmol. Vis. Sci., 54, 1214-1226.
[Taira 2013] Taira, J.; Kida, Y.; Kuwano, K.; Higashimoto, Y. Protein phosphatase 2A dephosphorylates phosphoserines in nucleocytoplasmic shuttling and secretion of high mobility group box 1 (2013), J. Biochem., 154, 299-308.
[Okamura 2013] Okamura, H.; Yoshida, K.; Yang, D.; Haneji, T. Protein phosphatase 2A Calpha regulates osteoblast differentiation and the expressions of bone sialoprotein and osteocalcin via osterix transcription factor (2013), J. Cell. Physiol., 228, 1031-1037.
[Kasa 2013] Kasa, A.; Czikora, I.; Verin, A.D.; Gergely, P.; Csortos, C. Protein phosphatase 2A activity is required for functional adherent junctions in endothelial cells (2013), Microvasc. Res., 89, 86-94.
[Gregorio 2014] Gregorio, L.K.; Esteves, S.L.; Fardilha, M. Protein phosphatase 1 catalytic isoforms: specificity toward interacting proteins (2014), Transl. Res., 164, 366-391.
[LeMaire 2017] LeMaire, S.; Raghuram, V.; Grady, C.R.; Pickering, C.M.; Chou, C.-L.; Umejiego, E.N.; Knepper, M.A. Serine/threonine phosphatases and aquaporin-2 regulation in renal collecting duct (2017), Am. J. Physiol. Renal. Physiol., 312, F84-F95 .
[Zhi 2015] Zhi, X.; Zhang, H.; He, C.; Wei, Y.; Bian, L.; Li, G. Serine/threonine protein phosphatase-5 accelerates cell growth and migration in human glioma (2015), Cell. Mol. Neurobiol., 35, 669-677 .
[Li 2018] Li, H.; Yang, D.; Ning, S.; Xu, Y.; Yang, F.; Yin, R.; Feng, T.; Han, S.; Guo, L.; Zhang, P.; Qu, W.; Guo, R.; Song, C.; Xiao, P.; Zhou, C.; Xu, Z.; Sun, J.P.; Yu, X. Switching of the substrate specificity of protein tyrosine phosphatase N12 by cyclin-dependent kinase 2 phosphorylation orchestrating 2 oncogenic pathways (2018), FASEB J., 32, 73-82 .
[Hoffman 2017] Hoffman, A.; Taleski, G.; Sontag, E. The protein serine/threonine phosphatases PP2A, PP1 and calcineurin A triple threat in the regulation of the neuronal cytoskeleton (2017), Mol. Cell. Neurosci., 84, 119-131 .
[Calvayrac 2018] Calvayrac, O.; Pradines, A.; Favre, G. RHOB expression controls the activity of serine/threonine protein phosphatase PP2A to modulate mesenchymal phenotype and invasion in non-small cell lung cancers (2018), Small GTPases, 9, 339-344 .
[Xu 2017] Xu, P.; Yong, B.; Shao, H.; Shen, J.; He, B.; Ma, Q.; Yuan, X.; Wang, Y. Cloning and characterization of a serine/threonine protein phosphatase 2A-encoding gene IbPP2A1 from Ipomoea batatas (L.) lam (2017), Turk. J. Biol., 41, 148-157 .